nonribosomal peptide synthetase protein VioA
KEGG ortholog K16099
Symbol: vioA

[Pathways]
* Nonribosomal peptide structures (map01054)

[Functional classification]
* KEGG Orthology (KO) > Brite Hierarchies > Protein families: metabolism > Polyketide biosynthesis proteins
* Polyketide biosynthesis proteins > Nonribosomal peptide synthetase (NRPS) > Linear NRPS > Viomycin synthetase

[References]
* Thomas MG et al. Deciphering tuberactinomycin biosynthesis: isolation, sequencing, and annotation of the viomycin biosynthetic gene cluster. Antimicrob Agents Chemother 47:2823-30 (2003) doi:10.1128/AAC.47.9.2823-2830.2003
